FBXO3
Type: protein
Organism: Homo sapiens
Identifier: Q9UK99
Protein name: F-box only protein 3

Targets:
1. FBXO3 up-regulates the activity of Cullin 1-RBX1-Skp1 (complex) by binding. PMID 25721664, PMID 18809579
2. FBXO3 destabilizes EP300 by binding. PMID 18809579
3. FBXO3 destabilizes FBXL2 by binding. PMID 25721664
4. FBXO3 destabilizes HIPK2 by binding. PMID 18809579
5. FBXO3 destabilizes SMURF1 by binding. PMID 25721664
6. FBXO3 destabilizes SQSTM1 by binding. PMID 25721664